Reaction: a 6-(alpha-D-glucosaminyl)-1-(1,2-diacyl-sn-glycero-3-phospho)-1D-myo-inositol = a 1,2-diacyl-sn-glycerol + 6-(alpha-D-glucosaminyl)-1D-myo-inositol 1,2-cyclic phosphate
Mass and charge balanced.
Compounds:
- a 6-(alpha-D-glucosaminyl)-1-(1,2-diacyl-sn-glycero-3-phospho)-1D-myo-inositol (MNXM1103956; chebi:57997), C17H28NO17P*2, charge 0, SMILES [*]C(=O)OC[C@H](COP(=O)([O-])O[C@@H]1[C@H](O)[C@H](O)[C@@H](O)[C@H](O)[C@H]1O[C@H]1O[C@H](CO)[C@@H](O)[C@H](O)[C@H]1[NH3+])OC([*])=O
- a 1,2-diacyl-sn-glycerol (MNXM1108364; chebi:17815), C5H6O5*2, charge 0, SMILES [*]C(=O)OC[C@H](CO)OC([*])=O
- 6-(alpha-D-glucosaminyl)-1D-myo-inositol 1,2-cyclic phosphate (MNXM1371735; chebi:58891), C12H22NO12P, charge 0, SMILES [NH3+][C@H]1[C@@H](O[C@@H]2[C@@H](O)[C@H](O)[C@@H](O)[C@H]3OP(=O)([O-])O[C@H]32)O[C@H](CO)[C@@H](O)[C@@H]1O

The same reaction in each source database:
- Rhea: a 6-(alpha-D-glucosaminyl)-1-(1,2-diacyl-sn-glycero-3-phospho)-1D-myo-inositol = 6-(alpha-D-glucosaminyl)-1D-myo-inositol 1,2-cyclic phosphate + a 1,2-diacyl-sn-glycerol

Names: glycosylphosphatidylinositol diacylglycerol-lyase
EC numbers: 4.6.1.14 (glycosylphosphatidylinositol diacylglycerol-lyase)
Source identifiers: Rhea 14333
MetaNetX MNXR165660
